MNXR153836: Oxidation of midazolam to 1-OH-midazolam in hepatocytes

Reaction: 1-hydroxymidazolam + NADP(+) + H2O = H(+) + midazolam + O2 + NADPH
Mass and charge balanced.
Compounds:
- 1-hydroxymidazolam (MNXM152046; chebi:145330), C18H13ClFN3O, charge 0, SMILES OCC1=NC=C2CN=C(C3=CC=CC=C3F)C3=C(C=CC(Cl)=C3)N21
- NADP(+) (MNXM5; chebi:58349), C21H25N7O17P3, charge -3, SMILES NC(=O)C1=CC=C[N+]([C@@H]2O[C@H](COP(=O)([O-])OP(=O)([O-])OC[C@H]3O[C@@H](N4C=NC5=C4N=CN=C5N)[C@H](OP(=O)([O-])[O-])[C@@H]3O)[C@@H](O)[C@H]2O)=C1
- H2O (WATER; mnx:WATER), H2O, charge 0, SMILES [H]O[H]
- H(+) (MNXM1; mnx:PROTON), H, charge 1, SMILES [H+]
- midazolam (MNXM62123; chebi:6931), C18H13ClFN3, charge 0, SMILES CC1=NC=C2CN=C(C3=CC=CC=C3F)C3=C(C=CC(Cl)=C3)N21
- O2 (MNXM735438; chebi:15379), O2, charge 0, SMILES O=O
- NADPH (MNXM738702; chebi:57783), C21H26N7O17P3, charge -4, SMILES NC(=O)C1=CN([C@@H]2O[C@H](COP(=O)([O-])OP(=O)([O-])OC[C@H]3O[C@@H](N4C=NC5=C4N=CN=C5N)[C@H](OP(=O)([O-])[O-])[C@@H]3O)[C@@H](O)[C@H]2O)C=CC1

The same reaction in each source database:
- BiGG 1OHMDZhr (Oxidation of midazolam to 1-OH-midazolam in hepatocytes): H2O H2O + Nicotinamide adenine dinucleotide phosphate + 1'-OH-midazolam = H+ + Nicotinamide adenine dinucleotide phosphate - reduced + O2 O2 + Midazolam
- VMH 1OHMDZhr: O2 + h + Nicotinamide adenine dinucleotide phosphate - reduced + Midazolam => Water + Nicotinamide adenine dinucleotide phosphate + 1-OH-midazolam
